Complex: MCM8-MCM9 complex
Species: Homo sapiens
Database: CORUM
Description: MCM8-MCM9 complex complex is required for homologous recombination (HR) repair.
Functions: recombinational repair; nucleus
Cell line: HEK 293T cells
Purification: pull down
Reference: PMID 23401855

Subunits (2):
- MCM9 (minichromosome maintenance 9 homologous recombination repair factor): DNA helicase MCM9
- MCM8 (minichromosome maintenance 8 homologous recombination repair factor): DNA helicase MCM8
